Pathway figure: Expanding our Understanding of Sequence-Function Relationships of Type II Polyketide Biosynthetic Gene Clusters: Bioinformatics-Guided Identification of Frankiamicin A from Frankia sp. EAN1pec
Paper: Expanding our Understanding of Sequence-Function Relationships of Type II Polyketide Biosynthetic Gene Clusters: Bioinformatics-Guided Identification of Frankiamicin A from Frankia sp. EAN1pec. Yasushi Ogasawara, et al. PLoS One. 2015;10(4):e0121505. PMC4383371, F2

Caption: The key steps in type II polyketide biosynthesis—priming of the minimal polyketide synthase, extension of the polyketide chain by the ketosynthase α/β heterodimer to generate the poly-β-ketone intermediate, cyclization and aromatization of the poly-β-ketone by the immediate tailoring enzymes (aromatase/cyclase and cyclases) to form the cyclized core structure, and tailoring by various polyketide tailoring enzymes—are shown, using the elloramycin biosynthetic pathway as an example. Structural elements of the intermediates and final product are color-coded according to which enzymes catalyze their formation.
